Ethofumesate: biotransformation pathway (enviPath, EAWAG-SOIL)

In the aerobic metabolism ethofumesate was generally moderately degraded with a half-life around 10-140 days. The mineralization to CO2 was high with a few minor exceptions with a moderate mineralisation. The main degradation products were carbon dioxide and non-extractable residues. The three metabolites NC20645, NC8493 and NC9607 were detected in minor amounts only (< 5% AR). The degradation of the metabolites was fast with a half-life of less than 3 hours. This fast degradation is in line with the very low occurrence of ethofumesate in the aerobic soil metabolism study. The behaviour of both enantiomers of ethofumesate was exemplarily investigated under laboratory conditions in soil and water/sediment. The study indicates that the degradation is not enantioselective.